Spinal Meningioma
Organism: Homo sapiens
Source: DisGeNet, disease

Members (12):
AKT1, ALAD, BAP1, CST3, CSTB, CTSL, HES1, MLLT10, NF2, PGR, PTEN, SMO